Organism: Mus musculus
Source: miRTarBase
Content: experimentally tested microRNA to target interactions; genes are those of the organism named

Weak evidence from HITS-CLIP聽, PMID 24038734 (1):
- Hmox1 (heme oxygenase 1)

microRNA: hsa-miR-6735-5p
